Organism: Yersinia pestis

Sub-pathway: (S)-tetrahydrodipicolinate from L-aspartate
Step 3 of 4: 4-hydroxy-tetrahydrodipicolinate synthase, gene dapA (YPO3062), UniProt Q8ZCD0, EC 4.3.3.7
  L-aspartate 4-semialdehyde + pyruvate = (2S,4S)-4-hydroxy-2,3,4,5-tetrahydrodipicolinate + H2O + H(+) [RHEA:34171]
  Location: Cytoplasm
  Evidence for the pathway: by sequence model
Step 4 of 4: 4-hydroxy-tetrahydrodipicolinate reductase, gene dapB (YPO0480), UniProt Q8ZIL6, EC 1.17.1.8
  (S)-2,3,4,5-tetrahydrodipicolinate + NAD(+) + H2O = (2S,4S)-4-hydroxy-2,3,4,5-tetrahydrodipicolinate + NADH + H(+) [RHEA:35323]
  (S)-2,3,4,5-tetrahydrodipicolinate + NADP(+) + H2O = (2S,4S)-4-hydroxy-2,3,4,5-tetrahydrodipicolinate + NADPH + H(+) [RHEA:35331]
  Location: Cytoplasm
  Evidence for the pathway: by sequence model

Sub-pathway: LL-2,6-diaminopimelate from (S)-tetrahydrodipicolinate (succinylase route)
Step 1 of 3: 2,3,4,5-tetrahydropyridine-2,6-dicarboxylate N-succinyltransferase, gene dapD (YPO1041), UniProt Q8ZH69, EC 2.3.1.117
  (S)-2,3,4,5-tetrahydrodipicolinate + succinyl-CoA + H2O = (S)-2-succinylamino-6-oxoheptanedioate + CoA [RHEA:17325]
  Location: Cytoplasm
  Evidence for the pathway: by sequence model
Step 2 of 3: Acetylornithine/succinyldiaminopimelate aminotransferase, gene argD (YPO0170), UniProt P59324, EC 2.6.1.11, 2.6.1.17
  N(2)-acetyl-L-ornithine + 2-oxoglutarate = N-acetyl-L-glutamate 5-semialdehyde + L-glutamate [RHEA:18049]
  N-succinyl-(2S,6S)-2,6-diaminopimelate + 2-oxoglutarate = (S)-2-succinylamino-6-oxoheptanedioate + L-glutamate [RHEA:11960]
  Cofactors: pyridoxal 5'-phosphate
  Location: Cytoplasm
  Evidence for the pathway: by sequence model
Step 3 of 3: Succinyl-diaminopimelate desuccinylase, gene dapE (YPO3053), UniProt Q7CJI9, EC 3.5.1.18
  N-succinyl-(2S,6S)-2,6-diaminopimelate + H2O = (2S,6S)-2,6-diaminopimelate + succinate [RHEA:22608]
  Cofactors: Zn(2+), Co(2+)
  Evidence for the pathway: by sequence model

Sub-pathway: DL-2,6-diaminopimelate from LL-2,6-diaminopimelate
Step 1 of 1: Diaminopimelate epimerase, gene dapF (YPO3845), UniProt P46357, EC 5.1.1.7
  (2S,6S)-2,6-diaminopimelate = meso-2,6-diaminopimelate [RHEA:15393]
  Location: Cytoplasm
  Function: Catalyzes the stereoinversion of LL-2,6-diaminopimelate (L,L-DAP) to meso-diaminopimelate (meso-DAP), a precursor of L-lysine and an essential component of the bacterial peptidoglycan.
  Evidence for the pathway: by sequence model

Pathway: L-lysine biosynthesis via DAP pathway (amino-acid biosynthesis) in Yersinia pestis.
